KRT18 (keratin 18)
Signalling relations curated in SPIKE. Organism: Homo sapiens.

- Upstream: AR activates (+) KRT18 by transcription regulation [Massie 2007, PMID 17721441]
- Upstream: RARA regulates (effect not stated) KRT18 by transcription regulation [Vansant 1995, PMID 7667273]
- Downstream: KRT18 inhibits (-) TRADD by physical interaction [Inada 2001, PMID 11684708]
- Interacts with: SHC1 (Y2H) [PMID 12577067, 17145710]; DEDD (IP) [PMID 16189514]; CCDC85B (Y2H) [PMID 16189514]; KRT15 (IP) [PMID 16189514]; TUBGCP4 (Y2H) [PMID 16189514]; DNAJB6 (IP) [PMID 10954706, 16189514]; ALK (Y2H) [PMID 17145710]; CLEC3B (Y2H) [PMID 17145710, 17353931]; SFN (IP) [PMID 16189514]; RHPN2 (IP) [PMID 16189514]; CASP3 (IP) [PMID 16189514]; EXOC8 (IP) [PMID 16189514]; PPP2CB (IP) [PMID 17353931]; PPM1B (Y2H) [PMID 17145710, 17353931]; YWHAZ [PMID 15314064]; YWHAG (IP) [PMID 16189514]; YWHAE (IP) [PMID 16189514]; BBS1 [PMID 18000879]; NME7 (IP) [PMID 16189514]; YWHAB (IP) [PMID 16189514]; BBS7 [PMID 18000879]; KRT8 (Y2H) [PMID 10954706, 17145710]; GRB2 (Y2H) [PMID 12577067, 17145710]; HGS (IP) [PMID 16189514, 16713569]; LDOC1 (IP) [PMID 16189514]
- Interacts with: MAPK14 (IP) [PMID 16189514]; RAF1 [PMID 15314064]; MCC (Y2H) [PMID 17145710, 17353931]